hsa-miR-3166
Mus musculus, miRTarBase

Content: experimentally tested microRNA to target interactions; genes are those of the organism named

Weak evidence from HITS-CLIP聽, PMID 24038734 (1):
- Map1b (microtubule-associated protein 1B)
